Organism: Saccharomyces cerevisiae S288C
EC: 2.7.4.2

Reactions catalysed:
Adenosine triphosphate + Mevalonic acid-5P => Adenosine diphosphate + (R)-5-Diphosphomevalonic acid

Enzyme or complex: Phosphomevalonate kinase (ERG8, UniProt P24521)